Left side:
- N-acetyl-S-benzyl-L-cysteine [N-acetyl-S-benzyl-L-cysteine(1−)]: CHEBI:194342; formula C12H14NO3S, charge -1; SMILES CC(=O)N[C@@H](CSCc1ccccc1)C(=O)[O-]
- FMNH2 [FMNH2(2−)]: CHEBI:57618; formula C17H21N4O9P, charge -2; SMILES Cc1cc2c(cc1C)N(C[C@H](O)[C@H](O)[C@H](O)COP(=O)([O-])[O-])c1[nH]c(=O)[nH]c(=O)c1N2
- O2 [dioxygen]: CHEBI:15379; formula O2, charge 0; SMILES O=O
Right side:
- (R)-N-acetyl-S-benzyl-L-cysteine sulfoxide [(R)-N-acetyl-S-benzyl-L-cysteine sulfoxide(1−)]: CHEBI:194343; formula C12H14NO4S, charge -1; SMILES CC(=O)N[C@@H](C[S@+]([O-])Cc1ccccc1)C(=O)[O-]
- FMN [FMN(3−)]: CHEBI:58210; formula C17H18N4O9P, charge -3; SMILES Cc1cc2nc3c(=O)[n-]c(=O)nc-3n(C[C@H](O)[C@H](O)[C@H](O)COP(=O)([O-])[O-])c2cc1C
- H2O [water]: CHEBI:15377; formula H2O, charge 0; SMILES O
- H(+) [hydron]: CHEBI:15378; formula H, charge 1; SMILES [H+]
Reaction SMILES (left to right): CC(=O)N[C@@H](CSCC1=CC=CC=C1)C(=O)[O-].CC1=C(C)C=C2C(=C1)NC1=C(NC(=O)NC1=O)N2C[C@H](O)[C@H](O)[C@H](O)COP(=O)([O-])[O-].O=O>>CC(=O)N[C@@H](C[S@+]([O-])CC1=CC=CC=C1)C(=O)[O-].CC1=C(C)C=C2C(=C1)/N=C1/C(=O)[N-]C(=O)N=C1N2C[C@H](O)[C@H](O)[C@H](O)COP(=O)([O-])[O-].[H]O[H].[H+]
Status: approved, chemically balanced.

Enzymes curated in Swiss-Prot (1 proteins, 1 organisms):
- Bacillus subtilis (strain 168): cmoO, N-acetyl-S-alkylcysteine monooxygenase (O34846; physiological direction left-to-right; experimental; PMID:35584544)

Literature: PMID:35584544

These participants make up RHEA:75519: N-acetyl-S-benzyl-L-cysteine + FMNH2 + O2 = (R)-N-acetyl-S-benzyl-L-cysteine sulfoxide + FMN + H2O + H(+)
Cross-references: MetaCyc RXN-23601
